ZNF140: pathway-derived functional interactions
Reactome functional interaction network. Organism: Homo sapiens.

- ZNF140 is acted on by [expression control] ELF1, SIX5.